TIA1 (TIA1 cytotoxic granule-associated RNA binding protein)
Signalling relations curated in SPIKE. Organism: Homo sapiens.

- Downstream: TIA1 inhibits (-) GADD45A by translational regulation [Reinhardt 2011, PMID 21173571]
- Interacts with: FASTK (IP) [PMID 16189514]